EC 1.3.1.86: crotonyl-CoA reductase (BRENDA)
Synonyms: 3-hydroxyacyl CoA reductase, acyl-CoA:NADP+ trans-2-oxidoreductase, bcd2, butanoyl-CoA:(acceptor) 2,3-oxidoreductase, butyryl coenzyme A dehydrogenase, butyryl dehydrogenase, butyryl-CoA dehydrogenase, butyryl-CoA dehydrogenase complex, CCR, CD1054, crotonyl CoA reductase, crotonyl coenzyme A reductase, crotonyl-CoA reductase, crotonyl-coenzyme A reductase, enoyl-coenzyme A reductase, ethylene reductase, short-chain acyl CoA dehydrogenase, short-chain acyl-coenzyme A dehydrogenase, trans-crotonyl CoA reductase, unsaturated acyl coenzyme A reductase, unsaturated acyl-CoA reductase

Strom, K.A.; Kumar, S. Activation and inhibition of crotonyl-coenzyme A reductase activity of bovine mammary fatty acid synthetase (1979), J. Biol. Chem., 254, 8159-8162.
Organisms: Bos taurus
Activators (+): CoA (free CoA is a strong activator of the reductase reaction)
Inhibitors (-): 2-methylcrotonyl-CoA (CoA-activated enzyme shows competitive inhibition with the substrate analog 2-methylcrotonyl-CoA); 4-Chloro-7-nitrobenzo-2-oxa-1,3-diazole (extremely potent inhibitor); 5,5'-dithiobis(2-nitrobenzoic acid) (extremely potent inhibitor); acetyl-CoA (competitive inhibitor); butyryl-CoA (competitive inhibitor); iodoacetamide; iodoacetate; malonyl-CoA (noncompetitive inhibitor); N-ethylmaleimide (extremely potent inhibitor)
Ki: 0.0029 mM for 2-methylcrotonyl-CoA (pH and temperature not specified in the publication); 0.005 mM for butyryl-CoA (pH and temperature not specified in the publication); 0.006 mM for acetyl-CoA (pH and temperature not specified in the publication); 0.021 mM for malonyl-CoA (pH and temperature not specified in the publication)
Source tissue: mammary gland

Maitra, S.K.; Kumar, S. Crotonyl coenzyme A reductase activity of bovine mammary fatty acid synthetase (1974), J. Biol. Chem., 249, 111-117.
Organisms: Bos taurus
Substrates and products: the crotonyl-CoA reductase reaction requires NADPH as electron donor, but at a 20fold higher concentration NADH will substitute for NADPH with 50% Vmax; trans-crotonyl-CoA + NADPH + H+ -> butyryl-CoA + NADP+ (the crotonyl-CoA reductase reaction requires NADPH as electron donor)
Cofactors: NADPH (the crotonyl-CoA reductase reaction requires NADPH as electron donor, but at a 20fold higher concentration NADH will substitute for NADPH with 50% Vmax)
Inhibitors (-): 2-mercaptoethanol (at high concentrations beta-mercaptoethanol is inhibitory); dithiothreitol (at high concentrations dithiothreitol is inhibitory)
KM: 0.0033 mM for trans-crotonyl-CoA (in 200 mM potassium phosphate buffer, pH 6.8, at 26°C); 0.00364 mM for NADPH (in 200 mM potassium phosphate buffer, pH 6.8, at 26°C)
Specific activity: 0.0061 µmol/min/mg (crude extract, pH 6.8, at 26°C); 0.0501 µmol/min/mg (after 11.2fold purification, pH 6.8, at 26°C)
Source tissue: mammary gland
pH optimum: 7-8.5
Temperature optimum: 37 °C
Stability: the crotonyl-CoA reductase activity is influenced by preincubation. 0.25 M Tris-HCl buffer diminishes the crotonyl-CoA reductase activity by approximately 30%
Purification: ammonium sulfate precipitation, calcium phosphate gel treatment, alumina gel Cgamma extract filtration, Sephadex G-200 gel filtration
Names used: crotonyl coenzyme A reductase; trans-crotonyl CoA reductase

Li, C.; Florova, G.; Akopiants, K.; Reynolds, K.A. Crotonyl-coenzyme A reductase provides methylmalonyl-CoA precursors for monensin biosynthesis by Streptomyces cinnamonensis in an oil-based extended fermentation (2004), Microbiology, 150, 3463-3472.
Organisms: Streptomyces collinus, Streptomyces virginiae
Protein: strain C730.1 [Streptomyces virginiae]
Substrates and products: crotonyl-CoA + NADPH + H+ -> butyryl-CoA + NADP+ [Streptomyces virginiae, Streptomyces collinus]
Cofactors: NADPH [Streptomyces virginiae, Streptomyces collinus]
Function: malfunction (loss of ccr leads to lower levels of the monensin precursor methymalonyl-CoA, relative to coenzyme A) [Streptomyces virginiae, Streptomyces collinus]; physiological function (CCR plays a significant role in providing methylmalonyl-CoA for monensin biosynthesis in oil-based 10-day fermentations of Streptomyces cinnamonensis) [Streptomyces virginiae, Streptomyces collinus]
Cloning: expressed in Streptomyces cinnamonensis strain L1 [Streptomyces collinus]
Names used: CCR [Streptomyces virginiae, Streptomyces collinus]; crotonyl-coenzyme A reductase [Streptomyces virginiae, Streptomyces collinus]

Dodds, P.F.; Kumar, S. Effects of coenzyme A and pH on the reactions catalyzed by lactating bovine mammary-gland fatty acid synthase (1981), Biochem. Soc. Trans., 9, 556-557.
Organisms: Bos taurus
Source tissue: mammary gland

Fukui, T.; Abe, H.; Doi, Y. Engineering of Ralstonia eutropha for production of poly(3-hydroxybutyrate-co-3-hydroxyhexanoate) from fructose and solid-state properties of the copolymer (2002), Biomacromolecules, 3, 618-624.
Organisms: Streptomyces virginiae
Substrates and products: (E)-but-2-enoyl-CoA + NADPH + H+ -> butanoyl-CoA + NADP+
Cofactors: NADPH
Activators (+): L-arabinose (about 2fold CCR activity is obtained by the addition of 0.1% (w/v) of L-arabinose)
Cloning: expressed in Ralstonia eutropha strain PHB-4
Names used: CCR

Wallace, K.K.; Bao, Z.Y.; Dai, H.; Digate, R.; Schuler, G.; Speedie, M.K.; Reynolds, K.A. Purification of crotonyl-CoA reductase from Streptomyces collinus and cloning, sequencing and expression of the corresponding gene in Escherichia coli (1995), Eur. J. Biochem., 233, 954-962.
Organisms: Streptomyces collinus
Substrates and products: crotonyl-CoA + NADPH + H+ -> butanoyl-CoA + NADP+ (the enzyme exhibits a high substrate specificity for crotonyl-CoA); the enzyme is unable to catalyze the reduction of any other enoyl-CoA thioesters (acryloyl-CoA, trans-2-pentenoyl-CoA, trans-hexenoyl-CoA, trans-2-octenoyl-CoA, trans-2-dodecenoyl-CoA, trans-2-hexadecenoyl-CoA) or to utilize NADH as an electron donor. The enzyme is unable to reduce either the N-acetylcysteamine or the pantetheine thioester of crotonic acid
Cofactors: NADPH (NADPH is the sole electron donor for the reduction catalyzed by crotonyl-CoA reductase)
Activators (+): no significant activation of the activity of crotonyl-CoA reductase is observed upon addition of either flavin adenine dinucleotide (0.018 and 0.072 mM) or flavin mononucleotide (0.013 and 0.130 mM)
Inhibitors (-): ammonium sulfate (enzyme activity is inhibited by ammonium sulfate ; however, this inhibition is overcome by addition of 10 mM guanidine); arachidoyl-CoA (86% residual activity at 0.1 mM); butyryl-CoA (slight inhibition); Ca2+ (complete inhibition at 1 mM); Co2+ (complete inhibition at 1 mM); iodoacetamide (40% inhibition at 1 mM); isomyristoyl-CoA (78% residual activity at 0.1 mM); isopalmitoyl-CoA (95% residual activity at 0.1 mM); Mg2+ (30% inhibition at 1 mM); Mn2+ (complete inhibition at 1 mM); no significant inhibition of the activity of crotonyl-CoA reductase is observed upon addition of either flavin adenine dinucleotide (0.018 and 0.072 mM) or flavin mononucleotide (0.013 and 0.130 mM); myristoyl-CoA (36% residual activity at 0.1 mM); N-ethylmaleimide (80% inhibition at 1 mM); NADP+; NADPH (concentrations of NADPH above 0.2 mM lead to inhibition of enzyme activity); p-chloromercuribenzoate (a 30-min incubation of crotonyl-CoA reductase with p-chloromercuribenzoate at 0.008 mM leads to approximately 8.5% inhibition of enzyme activity); palmitoyl-CoA (24% residual activity at 0.1 mM); stearoyl-CoA (92% residual activity at 0.1 mM); Zn2+ (55% inhibition at 1 mM)
Ki: 0.0095 mM for palmitoyl-CoA (in 50 mM Tris/HCI pH 6.5 and 10% (v/v) glycerol, at 30°C); 0.017 mM for myristoyl-CoA (in 50 mM Tris/HCI pH 6.5 and 10% (v/v) glycerol, at 30°C); 0.4 mM for isopalmitoyl-CoA (Ki above 0.4 mM, in 50 mM Tris/HCI pH 6.5 and 10% (v/v) glycerol, at 30°C); 0.5 mM for isomyristoyl-CoA (in 50 mM Tris/HCI pH 6.5 and 10% (v/v) glycerol, at 30°C); 0.63 mM for NADP+ (in 50 mM Tris/HCI pH 6.5 and 10% (v/v) glycerol, at 30°C); 0.9 mM for butyryl-CoA (in 50 mM Tris/HCI pH 6.5 and 10% (v/v) glycerol, at 30°C)
KM: 0.015 mM for NADPH (in 50 mM potassium phosphate, pH 7.5, 1 mM EDTA, 1 mM dithioerythritol and 10% (v/v) glycerol, at 30°C); 0.018 mM for crotonyl-CoA (in 50 mM potassium phosphate, pH 7.5, 1 mM EDTA, 1 mM dithioerythritol and 10% (v/v) glycerol, at 30°C)
Specific activity: 0.00091 µmol/min/mg (native enzyme from crude extract, pH 7.5 at 30°C); 0.333 µmol/min/mg (recombinant enzyme from crude extract, pH 7.5 at 30°C); 2.889 µmol/min/mg (native enzyme after 3068fold purification, pH 7.5 at 30°C); 3.316 µmol/min/mg (recombinant enzyme after 10fold purification, pH 7.5 at 30°C)
Function: physiological function (the enzyme plays a role in providing butyryl-CoA as a starter unit for straight-chain fatty acid biosynthesis)
Subunits: homodimer (2 * 48000, SDS-PAGE); homodimer (2 * 49400, calculated from amino acid sequence)
Molecular weight: 48000 Da (2 * 48000, SDS-PAGE); 49400 Da (2 * 49400, calculated from amino acid sequence); 85000 Da (native protein, gel filtration)
pH optimum: 6.5
Temperature optimum: 40 °C
Thermal stability: 40 °C (at 40°C the enzyme retains 47% of its activity after 30 min)
Cloning: expressed in Escherichia coli BL21 (DE3)/pZYB3 cells
Purification: ammonium sulfate precipitation, DEAE-cellulose column chromatography, phenyl-Sepharose column chromatography, Mono Q column chromatography, Sephadex G-100 gel filtration, and phenyl-Superose gel filtration
Names used: acyl-CoA:NADP+ trans-2-oxidoreductase; crotonyl-CoA reductase

Liu, H.; Wallace, K.K.; Reynolds, K.A. Linking diversity in evolutionary origin and stereospecificity for enoyl thioester reductases: determination and interpretation of the novel stereochemical course of reaction catalyzed by crotonyl CoA reductase from Streptomyces collinus (1997), J. Am. Chem. Soc., 119, 2973-2979.
Organisms: Streptomyces collinus
Substrates and products: crotonyl-CoA + NADPH + H+ -> butyryl-CoA + NADP+ (the overall reduction of crotonyl-CoA proceeds in an anti fashion, the reaction proceeds with transfer of the hydrogen from the pro-4S position of NADPH to the Re face of the beta-carbon of crotonyl-CoA)
Cofactors: NADPH
Names used: CCR; crotonyl CoA reductase

Liu, Y.; Hazzard, C.; Eustaquio, A.S.; Reynolds, K.A.; Moore, B.S. Biosynthesis of salinosporamides from alpha,beta-unsaturated fatty acids: implications for extending polyketide synthase diversity (2009), J. Am. Chem. Soc., 131, 10376-10377.
Organisms: Salinispora tropica
Names used: CCR

Han, L.; Reynolds, K.A. A novel alternate anaplerotic pathway to the glyoxylate cycle in streptomycetes (1997), J. Bacteriol., 179, 5157-5164.
Organisms: Streptomyces collinus
Substrates and products: crotonyl-CoA + NADPH + H+ -> butyryl-CoA + NADP+
Cofactors: NADPH
Function: malfunction (the ability of the ccr deletion mutant of Streptomyces collinus to grow on acetate is dramatically reduced); physiological function (the ccr gene is involved in a novel butytryl-CoA pathway for the growth of Streptomyces collinus when acetate is its sole carbon source)
Source tissue: culture condition:acetate-grown cell
Names used: CCR; crotonyl coenzyme A reductase

Sun, W.-J.; Salmon, P.; Wilson, J.; Connors, N. Crotonic acid-directed biosynthesis of the immunosuppressants produced by Streptomyces hygroscopicus var. ascomyceticus (1998), J. Ferment. Bioeng., 86, 261-265.
Organisms: Streptomyces hygroscopicus subsp. ascomyceticus
Substrates and products: crotonyl-CoA + NADPH + H+ -> butyryl-CoA + NADP+
Cofactors: NADPH
Source tissue: mycelium
Names used: crotonyl-coenzyme A reductase

Akopiants, K.; Florova, G.; Li, C.; Reynolds, K.A. Multiple pathways for acetate assimilation in Streptomyces cinnamonensis (2006), J. Ind. Microbiol. Biotechnol., 33, 141-150.
Organisms: Streptomyces virginiae
Protein: strain C730.1
Substrates and products: (E)-but-2-enoyl-CoA + NADPH + H+ -> butanoyl-CoA + NADP+
Cofactors: NADPH
Function: physiological function (CCR and the butyryl-CoA pathway provide the majority of methylmalonyl-CoA and ethylmalonyl-CoA for monensin A biosynthesis)
Names used: CCR

Liu, H.; Reynolds, K.A. Precursor supply for polyketide biosynthesis: the role of crotonyl-CoA reductase (2001), Metab. Eng., 3, 40-48.
Organisms: Streptomyces virginiae
Protein: strain C730.1
Substrates and products: crotonyl-CoA + NADPH + H+ => butyryl-CoA + NADP+
Cofactors: NADPH
Function: physiological function (CCR provides butyryl-CoA precursor for monensin A biosynthesis)
Expression: up-regulated (the addition of 1.0 g/l L-lysine induces expression of the ccr gene in Streptomyces cinnamonensis strain C730.1 in chemically defined medium containing mainly D-glucose (12 g/l), L-tyrosine (3.3 g/l), and either L-valine (6.7 g/l) or L-leucine (7.5 g/l) as carbon and nitrogen sources)

Stassi, D.L.; Kakavas, S.J.; Reynolds, K.A.; Gunawardana, G.; Swanson, S.; Zeidner, D.; Jackson, M.; Liu, H.; Buko, A.; Katz, L. Ethyl-substituted erythromycin derivatives produced by directed metabolic engineering (1998), Proc. Natl. Acad. Sci. USA, 95, 7305-7309.
Organisms: Streptomyces collinus
Substrates and products: crotonyl-CoA + NADPH + H+ -> butyryl-CoA + NADP+
Cofactors: NADPH
Specific activity: 0.0008 µmol/min/mg (native enzyme, pH and temperature not specified in the publication); 0.0156 µmol/min/mg (recombinant enzyme, pH and temperature not specified in the publication)
Function: physiological function (in streptomycetes, Ccr catalyzes the last step in the reductive biosynthesis of butyryl-CoA from two molecules of acetyl-CoA)
Cloning: expressed in Streptomyces erythraea strain EAT4
Names used: CCR

Aboulnaga, e.l.-.H.; Pinkenburg, O.; Schiffels, J.; El-Refai, A.; Buckel, W.; Selmer, T. Effect of an Oxygen-Tolerant Bifurcating Butyryl Coenzyme A Dehydrogenase/Electron-Transferring Flavoprotein Complex from Clostridium difficile on Butyrate Production in Escherichia coli (2013), J. Bacteriol., 195, 3704-3713.
Organisms: Clostridioides difficile
Substrates and products: crotonyl-CoA + NADH + ferredoxin -> butyryl-CoA + ?
Cofactors: FAD (in the absence of ferredoxin, a remarkable stimulation of crotonyl-CoA reduction by FAD is observed); Ferredoxin (butyryl-CoA dehydrogenase from C. difficile belongs to the subfamily of bifurcating enzymes capable of coupling the exergonic reduction of crotonyl-CoA by NAD Hwith the endergonic reduction of ferredoxin by NADH); NADH
KM: 0.002 mM for Ferredoxin (pH 7.5, temperature not specified in the publication); 0.0025 mM for crotonyl-CoA (pH 7.5, temperature not specified in the publication); 0.01 mM for butyryl-CoA (pH 7.5, temperature not specified in the publication); 0.145 mM for NADH (pH 7.5, temperature not specified in the publication)
kcat: 2-8 s-1 for butyryl-CoA (pH 7.5, temperature not specified in the publication); 3-6 s-1 for NADH (pH 7.5, temperature not specified in the publication); 19 s-1 for crotonyl-CoA (pH 7.5, temperature not specified in the publication); 37 s-1 for Ferredoxin (pH 7.5, temperature not specified in the publication)
kcat/KM: 250 mM-1 s-1 for NADH (pH 7.5, temperature not specified in the publication); 2800 mM-1 s-1 for butyryl-CoA (pH 7.5, temperature not specified in the publication); 7600 mM-1 s-1 for crotonyl-CoA (pH 7.5, temperature not specified in the publication); 18500 mM-1 s-1 for Ferredoxin (pH 7.5, temperature not specified in the publication)
Function: metabolism (butyryl-CoA dehydrogenase from C. difficile belongs to the subfamily of bifurcating enzymes capable of coupling the exergonic reduction of crotonyl-CoA by NAD Hwith the endergonic reduction of ferredoxin by NADH); metabolism (the genes necessary for butyrate formation from the genome of Clostridium difficile are expressed in Escherichia coli. The individual genes are assembled in a single plasmid vector into an artificial operon , which allows functional coexpression of the required genes and confers butyrate-forming capability to the host)
Molecular weight: 110000 Da
pH optimum: 7.5 (assay at)
Cloning: expressed in Escherichia coli
Names used: bcd2; butyryl-CoA dehydrogenase complex; CD1054

Tomiyama, T.; Goto, K.; Tanaka, Y.; Maruta, T.; Ogawa, T.; Sawa, Y.; Ito, T.; Ishikawa, T. A major isoform of mitochondrial trans-2-enoyl-CoA reductase is dispensable for wax ester production in Euglena gracilis under anaerobic conditions (2019), PLoS ONE, 14, e0210755 .
Organisms: Euglena gracilis
Protein: TER (Q5EU90)
Function: physiological function (the enzyme (EgTER1) is involved in the greening process. It is dispensable for wax ester production under anaerobic conditions)
Names used: EgTER1